Pathway figure: Evasion of the Immune Response by Trypanosoma cruzi during Acute Infection
Paper: Evasion of the Immune Response by Trypanosoma cruzi during Acute Infection. Mariana S. Cardoso, et al. Front Immunol. 2015;6:659. PMC4716143, F3
Candidate Homo sapiens genes, from OCR of the figure and alias matching: C3, C5, C4B, CS, CRP

Caption: T. cruzi complement evasion mechanisms. There are three complement pathways: classic, alternative, and lectin. (A) In the classical pathway, antibodies bound to pathogen antigens interact with the complement C1 protein, which cleaves C2 and C4 to generate C2a and C4b; these molecules bind to the pathogen surface to form the C3 convertase C4b2a. (B) In the lectin pathway, MBL or ficolin binds to mannan or glycosylated molecules, respectively, on the pathogen surface, and cysteine proteases bound to these molecules cleave C2 and C4, also generating the C3 convertase C4b2a. (C) In the alternative pathway, spontaneously hydrolyzed C3b or C3b originating from the other complement pathways interacts with factor B, which is cleaved into Bb by factor D, forming the C3 convertase C3bBb. The C3 convertases from all the complement pathways interact with newly cleaved C3b, forming a C5 convertase that cleaves C5 into C5b. (D) C5b interacts with C6–C9 to form the MAC, leading to the pathogen lysis. (E) To avoid lysis, T. cruzi relies on molecules, such as calreticulin and gp58/68 (Gp58), which block the initial steps of classic/lectin or alternative pathways, respectively, and CRIT, T-DAF, CRP, and host-derived microvesicles that disrupt or block C3 convertase assembly. Ag, antigen; Carb, carbohydrate; Calre, calreticulin.
